SynGO synapse annotation of NCAM1
Organism: Gallus gallus
Type: Gene Ontology causal activity model
Rationale: Domain 3 of NCAM-conjugated Covaspheres were bound to the substratecoated NCAM. Domain 3 of NCAM-conjugated Covaspheres were bound to substrate-coated domain 3 of NCAM protein. NCAM-transformed cells were attached to substrate-coated peptides. 6/3/2018 Pim - NCAM1 is a known 'integral component of presynaptic membrane (GO:0099056)' (see ticket #2224) and integral component of postsynaptic membrane (GO:0099055) (see ticket #2406). - -. Experimental description: EXPERIMENTAL PROCEDURES Expression and Refolding of the Recombinant NCAM Domain 3 Protein The chick NCAM cDNA fragment encoding the third Ig-like domain between amino acid positions 195 and 288 was amplified by PCR

Annotated activities:
1. activity of NCAM1 [cell-based assay, cell-free assay, microscopy, over expression analysis: PMID 7961669]
   part of: synaptic membrane adhesion [PMID 7961669]

Gene products: NCAM1